XAV939
organism not stated, Comparative Toxicogenomics Database, MeSH C544261

XAV939 results in decreased activity of protein:
- TNKS (PMID 24900770)
